A compound

Properties:
* Formula: C34H22O22
* Exact mass: 782.0603
* Mol weight: 782.52

Reactions:
* Punicalagin <=> this compound + Ellagic acid (R13523, EC 3.1.1.124)
* Punicalagin + 2 H2O <=> this compound + Hexahydroxydiphenic acid (R13524, EC 3.1.1.124)

The compound described above: Punicalin
KEGG compound C23061

Cross-references:
* CAS: 65995-64-4
* PubChem: 513131712
